leukotriene F-4
Rattus norvegicus, Comparative Toxicogenomics Database, MeSH C037113

Effects on cell and tissue processes:
- [[Tetrachlorodibenzodioxin results in increased arachidonic acid metabolic process] which results in increased leukotriene metabolic process] which results in decreased abundance of leukotriene F-4, in Liver (PMID 32387183)
